Organism: Parasynechococcus marenigrum (strain WH8102)

Sub-pathway: malonyl-CoA from acetyl-CoA
Step 1 of 1: Acetyl-coenzyme A carboxylase carboxyl transferase subunit alpha, gene accA (SYNW1736), UniProt Q7U5H1, EC 2.1.3.15
  N(6)-carboxybiotinyl-L-lysyl-[protein] + acetyl-CoA = N(6)-biotinyl-L-lysyl-[protein] + malonyl-CoA [RHEA:54728]
  Location: Cytoplasm
  Function: Component of the acetyl coenzyme A carboxylase (ACC) complex. First, biotin carboxylase catalyzes the carboxylation of biotin on its carrier protein (BCCP) and then the CO(2) group is transferred by the carboxyltransferase to acetyl-CoA to form malonyl-CoA.
  Evidence for the pathway: by sequence model
Step 1 of 1: Acetyl-coenzyme A carboxylase carboxyl transferase subunit beta, gene accD (SYNW0788), UniProt Q7U836, EC 2.1.3.15
  N(6)-carboxybiotinyl-L-lysyl-[protein] + acetyl-CoA = N(6)-biotinyl-L-lysyl-[protein] + malonyl-CoA [RHEA:54728]
  Cofactors: Zn(2+)
  Location: Cytoplasm
  Evidence for the pathway: by sequence model

Pathway: malonyl-CoA biosynthesis (lipid metabolism) in Parasynechococcus marenigrum (strain WH8102).
